Metabolic pathways (SABIO-RK pathway) (part 15 of 16)

2519. H2O + Formyl-CoA <-> Coenzyme A + Formate
2520. NAD+ + Xanthoxin <-> NADH + H+ + Abscisic aldehyde
   xanthoxin dehydrogenase (EC 1.1.1.288): Arabidopsis thaliana ABA2 (Q9C826)
2521. O2 + 9-cis-Violaxanthin <-> Xanthoxin + C25-Epoxy-apo-aldehyde
2522. H+ + NADPH + 5-Hydroxyferuloyl-CoA <-> NADP+ + Coenzyme A + 5-Hydroxyconiferaldehyde
   cinnamoyl-CoA reductase (EC 1.2.1.44): Arabidopsis thaliana
2523. 4-Hydroxy-3-methoxyphenyl-beta-hydroxypropionyl-CoA <-> Acetyl-CoA + 4-Hydroxy-3-methoxy-benzaldehyde
2524. H2O + 2-Phosphoglycolate <-> Phosphate + Glycolate
   N-acylneuraminate-9-phosphatase (EC 3.1.3.29): Homo sapiens NANP (Q8TBE9)
   phosphoglycolate phosphatase (EC 3.1.3.18): Escherichia coli gph (P32662); Thermoplasma acidophilum Ta0175 (Q9HLQ2)
   cofactors: Mg2+
2525. 2-Hydroxy-5-methyl-cis,cis-muconate <-> 2-Oxo-5-methyl-cis-muconate
2526. H2O + 2-Hydroxy-cis-hex-2,4-dienoate <-> 4-Hydroxy-2-oxohexanoate
2527. H2O + 3'-Phosphoadenylyl sulfate <-> Phosphate + Adenylylsulfate
   3'(2'),5'-bisphosphate nucleotidase (EC 3.1.3.7): Rattus norvegicus Bpnt1 (Q9Z1N4)
   cofactors: Mg2+
2528. 3'-Phosphoadenylyl sulfate + 3beta-Hydroxyandrost-5-en-17-one <-> Adenosine 3',5'-bisphosphate + 3beta-Hydroxyandrost-5-en-17-one 3-sulfate
   bile-salt sulfotransferase (EC 2.8.2.14): Homo sapiens SULT2A1 (Q06520)
   estrone sulfotransferase (EC 2.8.2.4): Homo sapiens SULT1E1 (P49888); Mus musculus Sult1e1 (P49891)
   alcohol sulfotransferase (EC 2.8.2.2): Homo sapiens SULT2A1 (Q06520); Mus musculus Sult2b1 (O35400), Sult2a1 (P52843); Rattus norvegicus Sult2b1 (Q29YR5)
   Sulfotransferases (EC 2.8.2): Arabidopsis thaliana; Homo sapiens
2529. H2O + 3'-Phosphoadenylyl sulfate <-> Adenosine 3',5'-bisphosphate + Sulfate
2530. H2O + P1,P4-Bis(5'-adenosyl) tetraphosphate <-> ATP + AMP
   bis(5'-nucleosyl)-tetraphosphatase (asymmetrical) (EC 3.6.1.17): Caenorhabditis elegans ndx-4 (Q9U2M7); Deinococcus radiodurans DR_2356 (Q9RRX6); Homo sapiens NUDT2 (P50583)
   Hydrolases (EC 3): Homo sapiens APTX (Q7Z2E3)
   In phosphorous-containing anhydrides (EC 3.6.1): Arabidopsis thaliana NUDT26 (Q9CAF2)
   8-oxo-dGTP diphosphatase (EC 3.6.1.55): Arabidopsis thaliana NUDT25 (Q9C6Z2)
   bis(5'-adenosyl)-triphosphatase (EC 3.6.1.29): Saccharomyces cerevisiae
   inhibitors (-): Double-stranded DNA; Single-stranded DNA
   cofactors: Mg2+
2531. H2O + P1,P4-Bis(5'-adenosyl) tetraphosphate <-> 2 ADP
2532. ATP + D-Xylulose <-> ADP + D-Xylulose 5-phosphate
   xylulokinase (EC 2.7.1.17): Aspergillus niger; Homo sapiens
2533. H+ + NADPH + D-Xylulose <-> NADP+ + D-Arabitol
   D-arabinitol dehydrogenase (NADP+) (EC 1.1.1.287): Uromyces fabae ARD1 (Q4R0J7)
2534. Thebaine <-> Oripavine
2535. Diphosphate + 1-(5'-Phosphoribosyl)-5-amino-4-imidazolecarboxamide <-> 5-Phospho-alpha-D-ribose 1-diphosphate + 5-Amino-4-imidazolecarboxyamide
2536. H2O + Choline phosphate <-> Phosphate + Choline
   acid phosphatase (EC 3.1.3.2): Homo sapiens ACP3 (P15309)
2537. H2O + L-Formylkynurenine <-> Formate + L-Kynurenine
   arylformamidase (EC 3.5.1.9): Cupriavidus metallidurans kynB (P0C8P4); Mus musculus Afmid (Q8K4H1)
2538. H2O + L-Formylkynurenine <-> L-Alanine + Formylanthranilate
2539. H2O + Formylkynurenine <-> L-Alanine + Formylanthranilate
   kynureninase (EC 3.7.1.3): Pseudomonas fluorescens kynU (P83788)
2540. H2O + Formylkynurenine <-> Formate + L-Kynurenine
2541. Indole-3-acetamide <-> H2O + 3-Indoleacetonitrile
2542. H2O + Indole-3-acetamide <-> NH3 + Indole-3-acetate
2543. H+ + NADPH + 2'-Hydroxyformononetin <-> NADP+ + Vestitone
2544. H2O + D-Glycero-D-manno-heptose 1,7-bisphosphate <-> Phosphate + D-Glycero-D-manno-heptose 1-phosphate
2545. H2O + 2,5-Dichloro-carboxymethylenebut-2-en-4-olide <-> 2,5-Dichloro-4-oxohex-2-enedioate
2546. NAD+ + H2O + 3-Methoxy-4-hydroxyphenylacetaldehyde <-> NADH + H+ + Homovanillate
2547. H2O + NADP+ + 3-Methoxy-4-hydroxyphenylacetaldehyde <-> H+ + NADPH + Homovanillate
2548. H+ + NADPH + O2 + Linoleate <-> H2O + NADP+ + 12(13)-EpOME
2549. O2 + Linoleate <-> (9Z,11E)-(13S)-13-Hydroperoxyoctadeca-9,11-dienoate
   linoleate 13S-lipoxygenase (EC 1.13.11.12): Glycine max LOX1.1 (P08170)
   arachidonate 15-lipoxygenase (EC 1.13.11.33): Homo sapiens ALOX15B (O15296), ALOX15 (P16050)
   arachidonate 12-lipoxygenase (EC 1.13.11.31): Homo sapiens
   inhibitors (-): 11-Thialinoleic acid; 14-Thialinoleic acid; 2,6-Di-t-butyl-4-methylphenol; Arachidonate; Hydrohalisulfate 1; Nordihydroguaiaretic acid; Octyl gallate
2550. H+ + NADPH + O2 + Linoleate <-> H2O + NADP+ + 9(10)-EpOME
2551. NAD+ + H2O + Methylimidazole acetaldehyde <-> NADH + H+ + Methylimidazoleacetic acid
2552. ATP + 5-Methylthio-D-ribose <-> ADP + 5-Methylthio-D-ribose 1-phosphate
   S-methyl-5-thioribose kinase (EC 2.7.1.100): Bacillus subtilis mtnK (O31663)
2553. H2O + Phosphatidylglycerophosphate <-> Phosphate + Phosphatidylglycerol
2554. NADP+ + 1-Acyl-sn-glycerol 3-phosphate <-> H+ + NADPH + Acylglycerone phosphate
2555. H+ + NADPH + Riboflavin <-> NADP+ + Reduced riboflavin
   flavin reductase (NADPH) (EC 1.5.1.30): Homo sapiens BLVRB (P30043)
2556. NADH + H+ + Riboflavin <-> NAD+ + Reduced riboflavin
   With NADH or NADPH as one donor, and incorporation of one atom of oxygen (EC 1.14.13): Pseudomonas sp. O50215
   phenol 2-monooxygenase (EC 1.14.13.7): Bacillus thermoglucosidasius pheA2 (Q9LAG2)
   With NAD(+) or NADP(+) as acceptor (EC 1.5.1): Escherichia coli
2557. ATP + Riboflavin <-> ADP + Riboflavin-5-phosphate
   riboflavin kinase (EC 2.7.1.26): Arabidopsis thaliana FHY (Q84MD8)
   cofactors: Mg2+
2558. H2O + 5-Ureido-4-imidazole carboxylate <-> CO2 + NH3 + 5-Amino-4-imidazole carboxylate
2559. H2O + 5-Carboxy-2-pentenoyl-CoA <-> (3S)-3-Hydroxyadipyl-CoA
2560. H2O + 4-Hydroxybenzoyl-CoA <-> Coenzyme A + 4-Hydroxybenzoate
   4-hydroxybenzoyl-CoA thioesterase (EC 3.1.2.23): Arthrobacter sp. fcbC (Q04416); Bacillus halodurans BH1999 (Q9KBC9); Pseudomonas reinekei P56653; Pseudomonas sp. P56653
   palmitoyl-CoA hydrolase (EC 3.1.2.2): Homo sapiens THEM4 (Q5T1C6)
   Thiolester hydrolases (EC 3.1.2): Escherichia coli entH (P0A8Y8)
   inhibitors (-): 4-Hydroxybenzyl-CoA; 4-Hydroxyphenacyl-CoA
2561. L-Arabinonate <-> H2O + 2-Dehydro-3-deoxy-L-arabinonate
2562. H2O + cis-4-(1'-Hydroxynaphth-2'-yl)-2-oxobut-3-enoate <-> Pyruvate + 1-Hydroxy-2-naphthaldehyde
2563. L-Histidine <-> CO2 + Histamine
   histidine decarboxylase (EC 4.1.1.22): Clostridium perfringens hdc (Q0TU55); Homo sapiens HDC (P19113); Lactobacillus buchneri P04193; Lactobacillus sp. hdcA (P00862); Lactobacillus sp. (strain 30a); Morganella morganii hdc (P05034); Mus musculus Hdc (P23738); Oenococcus oeni hdcA (O66000), hdcB (O66001); Rattus norvegicus Hdc (P16453)
   inhibitors (-): 1,4-Dithiothreitol; 2-Hydrazino-3-(4-imidazolyl)-propionic acid; 2-Mercaptoethanol; 3-Mercaptopropionate; Carnosine; Dithioerythritol; L-Histidine ethylester; L-Histidine methylester; N(pai)-Methyl-L-histidine; N-Acetyl-L-cysteine; S-alpha-Fluoromethylhistidine; Thioglycerol; Thioglycolate; Thiolactate; Thiomalate; alpha-Methylhistidine; beta-(2-Pyridyl)-alanine
   cofactors: Pyridoxal phosphate; Pyruvate
2564. L-Histidine <-> NH3 + Urocanate
   histidine ammonia-lyase (EC 4.3.1.3): Streptomyces griseus hutH (P24221)
   inhibitors (-): D-Histidine
2565. 3-Hydroxypropanoyl-CoA <-> H2O + Acryloyl-CoA
   3-hydroxypropionyl-CoA dehydratase (EC 4.2.1.116): Metallosphaera sedula atpA (A4Y189)
   enoyl-CoA hydratase (EC 4.2.1.17): Homo sapiens ECHS1 (P30084)
2566. NADP+ + 3-Hydroxypropanoyl-CoA <-> H+ + NADPH + 3-Oxopropionyl-CoA
2567. H2O + 1-Phosphatidyl-1D-myo-inositol 3,4-bisphosphate <-> Phosphate + 1-Phosphatidyl-1D-myo-inositol 3-phosphate
2568. ATP + 1D-myo-Inositol 1,4,5,6-tetrakisphosphate <-> ADP + 1D-myo-Inositol 1,3,4,5,6-pentakisphosphate
   inositol-polyphosphate multikinase (EC 2.7.1.151): Arabidopsis thaliana IPK2a (Q9LY23)
2569. H2O + 1D-myo-Inositol 1,4-bisphosphate <-> Phosphate + myo-Inositol 4-phosphate
   inositol-1,4-bisphosphate 1-phosphatase (EC 3.1.3.57): Bos taurus INPP1 (P21327); Rattus norvegicus
   3'(2'),5'-bisphosphate nucleotidase (EC 3.1.3.7): Escherichia coli cysQ (P22255); Mus musculus Bpnt1 (Q9Z0S1); Rattus norvegicus Bpnt1 (Q9Z1N4); Saccharomyces cerevisiae MET22 (P32179)
   activators (+): Mg2+
   inhibitors (-): Ca2+; Li+; Mn2+
   cofactors: Mg2+
2570. H2O + 1D-myo-Inositol 1,3,4,5-tetrakisphosphate <-> Phosphate + D-myo-Inositol 1,4,5-trisphosphate
2571. H2O + 1D-myo-Inositol 1,3,4,5-tetrakisphosphate <-> Phosphate + 1D-myo-Inositol 1,4,5-triphosphate
   multiple inositol-polyphosphate phosphatase (EC 3.1.3.62): Homo sapiens
2572. H2O + 1D-myo-Inositol 1,3,4,5-tetrakisphosphate <-> Phosphate + 1D-myo-Inositol 1,3,4-trisphosphate
   phosphoinositide 5-phosphatase (EC 3.1.3.36): Homo sapiens INPPL1 (O15357); Schizosaccharomyces pombe syj1 (O43001)
   cofactors: Mg2+
2573. H2O + (Z)-5-Oxohex-2-enedioate <-> CO2 + 4-Hydroxy-2-oxopentanoate
2574. (Z)-5-Oxohex-2-enedioate <-> CO2 + 2-Hydroxy-2,4-pentadienoate
2575. H+ + 5-Hydroxy-2-oxo-4-ureido-2,5-dihydro-1H-imidazole-5-carboxylate <-> CO2 + (R)(-)-Allantoin
2576. H+ + NADPH + D-Galacturonate <-> NADP+ + L-Galactonate
   alcohol dehydrogenase (NADP+) (EC 1.1.1.2): Gallus gallus
   aldehyde reductase (EC 1.1.1.21): Oryctolagus cuniculus AKR1B1 (P15122)
   D-galacturonate reductase (EC 1.1.1.365): Trichoderma reesei gar1 (Q3ZFI7)
2577. D-Galacturonate <-> D-Tagaturonate
2578. ATP + D-Galacturonate <-> ADP + D-Galacturonate 1-phosphate
2579. 5-Dehydro-4-deoxy-D-glucuronate <-> (4S)-4,6-Dihydroxy-2,5-dioxohexanoate
2580. 2 H+ + Vinyl chloride <-> HCl + Ethylene
2581. NAD+ + H2O + Gentisate aldehyde <-> NADH + H+ + 2,5-Dihydroxybenzoate
2582. 4-Maleylacetoacetate <-> 4-Fumarylacetoacetate
2583. ATP + 2-Dehydro-D-gluconate <-> ADP + 6-Phospho-2-dehydro-D-gluconate
   dehydrogluconokinase (EC 2.7.1.13): Cupriavidus necator kguK (Q0K080)
   cofactors: Mg2+
2584. NAD+ + 6-Phospho-D-gluconate <-> NADH + H+ + 6-Phospho-2-dehydro-D-gluconate
   phosphogluconate 2-dehydrogenase (EC 1.1.1.43): Burkholderia multivorans
   inhibitors (-): ATP
2585. NAD+ + 6-Phospho-D-gluconate <-> NADH + H+ + CO2 + D-Ribulose 5-phosphate
   phosphogluconate dehydrogenase (decarboxylating) (EC 1.1.1.44): Geobacillus stearothermophilus; Lactococcus lactis subsp. cremoris gnd (P96789); Moorella thermoacetica; Synechocystis sp.; Thermotoga maritima
2586. 6-Phospho-D-gluconate <-> H2O + 6-Phospho-2-dehydro-3-deoxy-D-gluconate
2587. NADP+ + 6-Phospho-D-gluconate <-> H+ + NADPH + 6-Phospho-2-dehydro-D-gluconate
   phosphogluconate 2-dehydrogenase (EC 1.1.1.43): Burkholderia multivorans
   inhibitors (-): ATP
2588. NADP+ + 6-Phospho-D-gluconate <-> H+ + NADPH + CO2 + D-Ribulose 5-phosphate
   phosphogluconate dehydrogenase (decarboxylating) (EC 1.1.1.44): Arthrospira platensis; Corynebacterium glutamicum A4QE39, Cgl1452 (Q8NQI2); Dicentrarchus labrax; Enterococcus faecalis gnd (Q836Q9); Escherichia coli; Geobacillus stearothermophilus; Gryllus firmus; Haemophilus influenzae gnd (P43774); Homo sapiens PGD (P52209); Klebsiella pneumoniae; Lactococcus lactis subsp. cremoris gnd (P96789); Moorella thermoacetica; Ovis aries PGD (P00349); Petroselinum crispum; Rattus norvegicus Q7TP11; Saccharomyces cerevisiae GND1 (P38720); Spinacia oleracea pgdP (Q94KU2); Synechocystis sp.; Thermotoga maritima; Trypanosoma brucei
   activators (+): Fructose 1,6-bisphosphate
   inhibitors (-): 3-Keto-2-deoxy-6-phospho-D-gluconate; ADP; AMP; ATP; Adenosine 2'-phosphate; Amikacin sulfate; Ampicillin; Cefepime; Cefotaxime; Ceftazidime; Chloramphenicol; Ciprofloxacin; D-Fructose 1,6-bisphosphate; D-Glyceraldehyde 3-phosphate; Fructose 1,6-bisphosphate; Gentamicin sulfate; Isepamicin sulfate; Levofloxacin; Netilmicin sulfate; Ofloxacin; Penicillin G; Teicoplanin
2589. H2O + Dihydroceramide <-> Fatty acid + Sphinganine
2590. H+ + NADPH + O2 + Dihydroceramide <-> H2O + NADP+ + Phytoceramide
2591. H2O + 1-Radyl-2-acyl-sn-glycero-3-phosphocholine <-> Carboxylate + 1-Organyl-2-lyso-sn-glycero-3-phosphocholine
2592. Gibberellin A14 aldehyde <-> Gibberellin A14
2593. ATP + Protochlorophyllide <-> ADP + Phosphate + Chlorophyllide a
2594. UDP-D-galacturonate <-> CO2 + UDP-L-arabinose
2595. Diphosphate + UDP-D-galacturonate <-> UTP + D-Galacturonate 1-phosphate
2596. UDP-D-xylose + 1,4-beta-D-Xylan <-> UDP + 1,4-beta-D-Xylan
2597. UDPxylose + 1,4-beta-D-Xylan <-> UDP + 1,4-beta-D-Xylan
2598. 2,4,6/3,5-Pentahydroxycyclohexanone <-> H2O + 3,5/4-Trihydroxycyclohexa-1,2-dione
2599. H2O + 1-Phosphatidyl-D-myo-inositol <-> 1,2-Diacyl-sn-glycerol + 1D-myo-Inositol 1-phosphate
2600. ATP + 1-Phosphatidyl-D-myo-inositol <-> ADP + 1-Phosphatidyl-1D-myo-inositol 4-phosphate
   1-phosphatidylinositol 4-kinase (EC 2.7.1.67): Homo sapiens PI4KA (P42356); Rattus norvegicus
   cofactors: Mg2+
2601. ATP + 1-Phosphatidyl-D-myo-inositol <-> ADP + 1-Phosphatidyl-1D-myo-inositol 3-phosphate
   phosphatidylinositol 3-kinase (EC 2.7.1.137): Bos taurus PIK3CA (P32871); Homo sapiens PIK3C2A (O00443)
   inhibitors (-): LY294002; Wortmannin
   cofactors: Mg2+
2602. H2O + 1D-myo-Inositol 3-phosphate <-> Phosphate + myo-Inositol
   inositol-phosphate phosphatase (EC 3.1.3.25): Bos taurus IMPA1 (P20456); Escherichia coli; Homo sapiens IMPA1 (P29218); Lilium longiflorum; Rattus norvegicus Impa1 (P97697)
   activators (+): Mg2+
   inhibitors (-): Ca2+; Cu2+; Li+; Mn2+; myo-Inositol 4-phosphate
   cofactors: Mg2+
2603. 1D-myo-Inositol 3-phosphate <-> D-Glucose 6-phosphate
   inositol-3-phosphate synthase (EC 5.5.1.4): Arabidopsis thaliana IPS1 (P42801), IPS2 (Q38862), IPS3 (Q9LX12); Arthrospira platensis; Euglena gracilis; Oryza sativa RINO1 (O64437); Pinus ponderosa; Rattus norvegicus Isyna1 (Q6AYK3); Saccharomyces cerevisiae INO1 (P11986); Vigna radiata MIPS (A8WEL5)
   activators (+): K+; Li+; NH4+; Na+
   inhibitors (-): 2-Deoxy-D-glucose 6-phosphate; 2-Deoxyglucitol 6-phosphate; 2-Deoxyglucose 6-phosphate; Ca2+; Mg2+
   cofactors: NAD+
2604. Tetracenomycin B3 <-> Tetracenomycin B2
2605. Tetracenomycin B3 <-> Tetracenomycin E
2606. NAD+ + 3-Hydroxypimeloyl-CoA <-> NADH + H+ + 3-Oxopimeloyl-CoA
2607. 2-Phospho-D-glycerate <-> Phosphoenolpyruvate + H2O
   phosphopyruvate hydratase (EC 4.2.1.11): Actinomyces naeslundii; Bacillus megaterium; Bacillus subtilis eno (P37869); Bos taurus ENO3 (Q3ZC09), ENO1 (Q9XSJ4); Busycon canaliculatum; Canis familiaris Q28226; Entamoeba histolytica ENO (P51555); Escherichia coli eno (P0A6P9); Glycine max Q6RIB7; Homo sapiens ENO1 (P06733), ENO2 (P09104), ENO3 (P13929); Ilyanassa obsoleta; Lactobacillus rhamnosus; Leuconostoc mesenteroides enolA (Q1ET73); Littorina littorea; Macaca mulatta; Mercenaria mercenaria; Mus musculus Eno1 (P17182), Eno2 (P17183); Mytilus edulis; Nucella lapillus; Oncorhynchus keta; Oncorhynchus kisutch; Oryctolagus cuniculus ENO3 (P25704); Planorbis corneus; Plasmodium falciparum ENO (Q27727), ENO (Q8IJN7); Pyrococcus furiosus eno (Q8U477); Rattus norvegicus Eno1 (P04764); Ricinus communis P42896; Saccharomyces cerevisiae ENO1 (P00924), ENO2 (P00925), ERR2 (P0CX11), ERR3 (P42222); Spinacia oleracea eno (Q9LEE0); Streptococcus mutans eno (Q8DTS9); Streptococcus pneumoniae eno (Q97QS2); Streptococcus pyogenes eno (Q5XD01); Streptococcus ratti; Streptococcus salivarius; Streptococcus sanguis A0A024F8D9; Sus scrofa ENO3 (Q1KYT0); Toxoplasma gondii ENO2 (Q9BPL7), ENO1 (Q9UAE6); Trachemys scripta Q9W7L1; Trypanosoma brucei Tb10.70.4740 (Q38BV6); Ustilago maydis UMAG_03356 (A0A0D1E2E4); Xenopus laevis eno1 (P08734); Zymomonas mobilis eno (P33675)
   activators (+): ADP; AMP; Cd2+; Cu2+; Mg2+; Mn2+; Potassium bromide; Zn2+
   inhibitors (-): (E)-Phosphoenol-2-ketobutyrate; (Z)-Phosphoenol-2-ketobutyrate; 1-Hydroxycyclopropane carboxylic acid; 2-Phospho 3-butynoate; 2-Phospho 3-chloro 3-butenoate; 2-Phosphoglycolate; 3-Aminoenolpyruvate 2-phosphate; 3-Chloro 2-phospholactate; ATP; Ca2+; Cd2+; Citrate; Co2+; Cu2+; D-Phospholactate; D-Tartronate semialdehyde phosphate; Diphosphate; Disodium fluorophosphate; F-; I-; Isocitrate; L-Phospholactate; Li+; Mg2+; Mn2+; Na+; NaCl; Ni2+; Nitrate; Perchlorate; Phosphate; Thiocyanate; Zn2+
   cofactors: Co2+; Mg2+; Mn2+; Ni2+; Zn2+
2608. ATP + 2-Dehydro-3-deoxy-D-galactonate <-> ADP + 2-Dehydro-3-deoxy-D-galactonate 6-phosphate
2609. H2O + ADP alpha-D-glucoside <-> AMP + D-Glucose 1-phosphate
   ADP-ribose diphosphatase (EC 3.6.1.13): Thermus thermophilus TTHA0528 (Q5SKW5)
   ADP-sugar diphosphatase (EC 3.6.1.21): Arabidopsis thaliana NUDT14 (Q9SZ63)
   cofactors: Mg2+
2610. H2O + ADP alpha-D-glucoside <-> AMP + alpha-D-Glucose 1-phosphate
   nucleoside-triphosphate diphosphatase (EC 3.6.1.9): Hordeum vulgare sagppase (Q9AVV7)
2611. H2O + GDPglucose <-> alpha-D-Glucose 1-phosphate + GMP
2612. H2O + GDPglucose <-> GMP + D-Glucose 1-phosphate
2613. (S)-4-Hydroxymandelonitrile <-> 4-Hydroxybenzaldehyde + Cyanide
2614. Phosphate + Cellobiose <-> alpha-D-Glucose 1-phosphate + D-Glucose
2615. Phosphate + Cellobiose <-> D-Glucose + D-Glucose 1-phosphate
   cellobiose phosphorylase (EC 2.4.1.20): Thermotoga neapolitana cbpA (B9K7M6)
2616. H2O + Cellobiose <-> 2 D-Glucose
   beta-glucosidase (EC 3.2.1.21): Oryza sativa BGLU7 (Q75I93)
2617. H2O + Starch <-> alpha-D-Glucose + Starch
   alpha-glucosidase (EC 3.2.1.20): Oryctolagus cuniculus; Paecilomyces lilacinus
2618. Phosphate + Starch <-> alpha-D-Glucose 1-phosphate + Amylose
2619. Starch <-> Maltose + Maltodextrin
2620. Phosphate + Starch <-> D-Glucose 1-phosphate + Amylose
   phosphorylase (EC 2.4.1.1): Corynebacterium callunae Q8KQ56
   inhibitors (-): D-Glucono-1,5-lactone
2621. H2O + 2-Hydroxy-6-oxo-7-methylocta-2,4-dienoate <-> 2-Hydroxy-2,4-pentadienoate + Isobutanoate
2622. NAD+ + 2,5-Dichloro-2,5-cyclohexadiene-1,4-diol <-> NADH + H+ + 2,5-Dichlorohydroquinone
2623. NAD+ + H2O + 2-Aminomuconate semialdehyde <-> NADH + H+ + 2-Aminomuconate
2624. NADP+ + Sorbitol <-> H+ + NADPH + L-Sorbose
2625. NADP+ + Sorbitol <-> H+ + NADPH + alpha-D-Glucose
2626. FAD + Sorbitol <-> L-Sorbose + FADH2
2627. NAD+ + Sorbitol <-> NADH + H+ + D-Fructose
   L-iditol 2-dehydrogenase (EC 1.1.1.14): Oryctolagus cuniculus; Ovis aries SORD (P07846)
   inhibitors (-): 1,4-Butanedithiol; 1,4-Dithiothreitol; 1-Thiosorbitol; 2-Ethylbenzenethiol; 2-Mercaptopyridine; 2-Thioimidazole; 2-Thiopyrimidine; 3-Mercaptopropionate; 5-Mercaptomethyluracil; 6-Mercaptoguanosine; Adenosine; Benzylthiol; Coenzyme A; DL-2-Bromo-3-(5-imidazolyl)propionic acid; Dithioerythritol; Ethanethiol; Methimazole; Propane-1-thiol; Propane-2-thiol; Purine; Pyrithione; Sodium benzenethiolate; Thioacetamide; Thioglycolate; Thioinosine
2628. ATP + Coenzyme A + 4-Chlorobenzoate <-> Diphosphate + AMP + 4-Chlorobenzoyl-CoA
   4-chlorobenzoate---CoA ligase (EC 6.2.1.33): Pseudomonas sp. A5JTM6
   activators (+): Mg2+
2629. H2O + Phenylacetyl-CoA <-> Coenzyme A + Phenylacetic acid
   Thiolester hydrolases (EC 3.1.2): Homo sapiens ACOT13 (Q9NPJ3); Mus musculus Acot13 (Q9CQR4)
   4-hydroxybenzoyl-CoA thioesterase (EC 3.1.2.23): Arthrobacter sp. fcbC (Q04416); Bacillus halodurans BH1999 (Q9KBC9)
   acyl-CoA hydrolase (EC 3.1.2.20): Homo sapiens ACOT13 (Q9NPJ3)
2630. H2O + 2-Ketocyclohexane-1-carboxyl-CoA <-> 6-Carboxyhexanoyl-CoA
2631. 2-Deoxy-D-ribose 1-phosphate <-> 2-Deoxy-D-ribose 5-phosphate
   phosphopentomutase (EC 5.4.2.7): Homo sapiens PGM2L1 (Q6PCE3), PGM2 (Q96G03)
   cofactors: Glucose 1,6-bisphosphate
2632. O2 + 3,4-Dihydroxyphenylacetate <-> 2-Hydroxy-5-carboxymethylmuconate semialdehyde
   3,4-dihydroxyphenylacetate 2,3-dioxygenase (EC 1.13.11.15): Brevibacterium fuscum Q45135
2633. beta-Keto-L-tyrosyl-[pcp] <-> 2-Hydroxy-beta-keto-L-tyrosyl-[pcp]
2634. H+ + NADPH + O2 + (Z)-4-Hydroxyphenylacetaldehyde-oxime <-> 2 H2O + NADP+ + (S)-4-Hydroxymandelonitrile
2635. H2O + 1-Pyrroline-4-hydroxy-2-carboxylate <-> NH3 + 2,5-Dioxopentanoate
2636. 2-Dehydro-3-deoxy-L-rhamnonate <-> Pyruvate + L-Lactaldehyde
2637. H2O + Taurocholate <-> Taurine + 3alpha,7alpha,12alpha-Trihydroxy-5beta-cholanate
   choloylglycine hydrolase (EC 3.5.1.24): Lactobacillus johnsonii cbsHbeta (P97038), Q9F660
2638. H2O + Stachyose <-> Raffinose + D-Galactose
   alpha-galactosidase (EC 3.2.1.22): Aspergillus tamarii; Bacteroides ovatus; Cucumis sativus; Cucurbita pepo; Spodoptera frugiperda; Tenebrio molitor
   beta-fructofuranosidase (EC 3.2.1.26): Solanum tuberosum
2639. 4,21-Dehydrogeissoschizine <-> Stemmadenine
2640. 4,21-Dehydrogeissoschizine <-> Cathenamine
2641. 2 H2O + 6-Ketoxycyclohex-1-ene-1-carboxyl-CoA <-> 3-Hydroxypimeloyl-CoA
2642. Trimethylamine N-oxide <-> Formaldehyde + Dimethylamine
2643. H2O + Sulfatide <-> Sulfate + Galactosylceramide
2644. H2O + Sulfatide <-> Sulfate + D-Galactosylceramide
2645. NAD+ + 2,3,4,5-Tetrahydrodipicolinate <-> NADH + H+ + L-2,3-Dihydrodipicolinate
   4-hydroxy-tetrahydrodipicolinate reductase (EC 1.17.1.8): Escherichia coli dapB (P04036); Mycobacterium tuberculosis dapB (P9WP23)
   inhibitors (-): Dipicolinic acid
2646. NADP+ + 2,3,4,5-Tetrahydrodipicolinate <-> H+ + NADPH + L-2,3-Dihydrodipicolinate
   4-hydroxy-tetrahydrodipicolinate reductase (EC 1.17.1.8): Escherichia coli dapB (P04036); Mycobacterium tuberculosis dapB (P9WP23)
   inhibitors (-): Pyridine 2,6-dicarboxylate
2647. H2O + dUTP <-> Phosphate + dUDP
   nucleoside-triphosphatase (EC 3.6.1.15): SARS coronavirus
2648. H2O + dUTP <-> Diphosphate + dUMP
   dUTP diphosphatase (EC 3.6.1.23): Acholeplasma laidlawii; Dictyostelium discoideum dut (Q54BW5); Homo sapiens DUT (P33316); Leishmania major O15826; Methanocaldococcus jannaschii dut (Q58502)
   ATP diphosphatase (EC 3.6.1.8): Escherichia coli; Mycobacterium smegmatis; Mycobacterium tuberculosis
   activators (+): Mg2+
   inhibitors (-): Cu2+; alpha-beta-Imido-dUTP; dUMP
   cofactors: Mg2+
2649. ATP + dCMP <-> ADP + dCDP
   UMP/CMP kinase (EC 2.7.4.14): Dictyostelium discoideum; Escherichia coli; Homo sapiens CMPK1 (P30085)
   (d)CMP kinase (EC 2.7.4.25): Escherichia coli cmk (P0A6I0); Mycobacterium tuberculosis cmk (P9WPA9)
   activators (+): 1,4-Dithiothreitol
   inhibitors (-): CMP
   cofactors: Mg2+
2650. H2O + dCMP <-> NH3 + dUMP
   dCMP deaminase (EC 3.5.4.12): Homo sapiens DCTD (P32321)
   activators (+): dCTP
   inhibitors (-): 2'-beta-D-deoxyribose pyrimidin-2-one 5'-phosphate; dTTP
2651. H2O + dCMP <-> Phosphate + 2'-Deoxycytidine
   5'-nucleotidase (EC 3.1.3.5): Bos taurus; Escherichia coli; Homo sapiens
   acid phosphatase (EC 3.1.3.2): Escherichia coli aphA (P0AE22)
   5'-deoxynucleotidase (EC 3.1.3.89): Saccharomyces cerevisiae YGK1 (P53144)
   cofactors: Co2+
2652. H2O + dCTP <-> NH3 + dUTP
2653. 2 H2O + dCTP <-> Diphosphate + NH3 + dUMP
   dCTP deaminase (dUMP-forming) (EC 3.5.4.30): Methanocaldococcus jannaschii dcd (Q57872)
   inhibitors (-): dTTP; dUTP
2654. H2O + dCTP <-> dCMP + Diphosphate
   In phosphorous-containing anhydrides (EC 3.6.1): Arabidopsis thaliana NUDT1 (Q9CA40)
   dUTP diphosphatase (EC 3.6.1.23): Leishmania major O15826
   8-oxo-dGTP diphosphatase (EC 3.6.1.55): Escherichia coli mutT (P08337)
   (d)CTP diphosphatase (EC 3.6.1.65): Escherichia coli
   ATP diphosphatase (EC 3.6.1.8): Mycobacterium smegmatis
   cofactors: Mg2+
2655. H2O + beta-D-Fructose 2-phosphate <-> Phosphate + D-Fructose
2656. H2O + Choloyl-CoA <-> Coenzyme A + 3alpha,7alpha,12alpha-Trihydroxy-5beta-cholanate
   palmitoyl-CoA hydrolase (EC 3.1.2.2): Homo sapiens BAAT (Q14032)
   bile-acid-CoA hydrolase (EC 2.8.3.25): Clostridium scindens baiF (P19413)
2657. Hydroxymethylbilane <-> H2O + Uroporphyrinogen I
2658. Hydroxymethylbilane <-> H2O + Uroporphyrinogen III
   uroporphyrinogen-III synthase (EC 4.2.1.75): Escherichia coli hemD (P09126)
2659. Phosphate + Deoxyguanosine <-> Guanine + 2-Deoxy-D-ribose 1-phosphate
   purine-nucleoside phosphorylase (EC 2.4.2.1): Homo sapiens PNP (P00491); Oryctolagus cuniculus
2660. ATP + Deoxyguanosine <-> ADP + dGMP
   deoxycytidine kinase (EC 2.7.1.74): Homo sapiens DCK (P27707)
   adenosine kinase (EC 2.7.1.20): Homo sapiens ADK (P55263)
   deoxyguanosine kinase (EC 2.7.1.113): Bacillus subtilis dgk (P37530); Bos taurus DGUOK (Q2KIN2); Dictyostelium discoideum dgk (Q54UT2); Homo sapiens DGUOK (Q16854); Lactobacillus acidophilus; Lactobacillus johnsonii LJ_1825 (Q74HC2), LJ_1824 (Q74HC3); Mus musculus Dguok (Q9QX60); Mycoplasma mycoides dGUOK (Q93IG4); Rattus norvegicus; Staphylococcus aureus dgk (Q0H0G8)
   deoxynucleoside kinase (EC 2.7.1.145): Bombyx mori Q9BKL3; Drosophila melanogaster dnk (Q9XZT6); Xenopus laevis tk2.S (Q8UVZ9)
   activators (+): 2'-Deoxycytidine
   inhibitors (-): 2'-Deoxycytidine; 2'-Deoxyguanosine 5'-adenosine 5'''-P1,P4-tetraphosphate; 2'-Deoxyguanosine 5'-adenosine 5'''-P1-P4-tetraphosphate; 8-Azido-Ade; D-2'-Deoxycarbocyclic guanosine; Deoxyadenosine; Deoxyinosine; Guanine arabinoside; L-2'-Deoxycarbocyclic guanosine; Thymidine; dGTP
   cofactors: Mg2+
2661. ATP + dGMP <-> ADP + dGDP
   guanylate kinase (EC 2.7.4.8): Arabidopsis thaliana GK-1 (P93757); Homo sapiens GUK1 (Q16774)
2662. H2O + dGMP <-> Phosphate + Deoxyguanosine
   5'-nucleotidase (EC 3.1.3.5): Escherichia coli; Homo sapiens; Rattus norvegicus Nt5c3b (Q6AYP7)
   nucleotidase (EC 3.1.3.31): Homo sapiens; Rattus norvegicus
   acid phosphatase (EC 3.1.3.2): Escherichia coli aphA (P0AE22)
   5'-deoxynucleotidase (EC 3.1.3.89): Saccharomyces cerevisiae YGK1 (P53144)
   activators (+): Mg2+; Na+
   cofactors: Co2+
2663. H+ + NADPH + O2 + ent-Kaurene <-> H2O + NADP+ + Kaur-16-en-18-ol
   ent-kaurene monooxygenase (EC 1.14.14.86): Arabidopsis thaliana KO (Q93ZB2)
2664. (S)-2,3-Epoxysqualene <-> Lanosterol
   lanosterol synthase (EC 5.4.99.7): Bos taurus LSS (P84466); Mus musculus Lss (Q8BLN5); Rattus norvegicus Lss (P48450); Saccharomyces cerevisiae ERG7 (P38604)
   inhibitors (-): 2-Aza-2,3-dihydrosqualene; 2-Aza-2,3-dihydrosqualene N-oxide; Bis-N,N-diethylazasqualane; N,N,N-Bis-diethylmethylsqualane; N,N,N-Bis-diethylmethylsqualene; N,N,N-Trimethylazasqualene; N,N-Diethylazasqualane; N,N-Diethylazasqualane N-bis-oxide; N,N-Diethylazasqualane N-oxide; N,N-Diethylazasqualene; N,N-Diethylazasqualene N-bis-oxide; N,N-Diethylazasqualene N-oxide; N,N-Diethyldodecylamine; N,N-Diethyldodecylamine oxide; N,N-Dimethyl-N-(4-methylenebenzophenonyl)amine; N,N-Dimethylazasqualane; N,N-Dimethylazasqualane N-oxide; N,N-Dimethylazasqualene; N,N-Dimethylazasqualene N-oxide; N-(2-Methylenebenzophenonyl)pyridinium bromide; N-(3-Methylenebenzophenonyl)pyridinium bromide; N-(4-Methylenebenzophenonyl)pyridinium bromide; N-methyloxaziridine; Ro48-8071; Squalene N-methylamide; Squalene N-methylimine; Squalene aminalic hydroperoxide; Squalenoid vinyl ether; bis-N,N-Diethylazasqualene; bis-N,N-Diethylazasqualene N-oxide
2665. (S)-2,3-Epoxysqualene <-> Cycloartenol
2666. H2O + O2 + Abscisic aldehyde <-> H2O2 + Abscisate
   abscisic-aldehyde oxidase (EC 1.2.3.14): Arabidopsis thaliana AAO3 (Q7G9P4)
2667. 2-Oxo-5-methyl-cis-muconate <-> CO2 + 2-Hydroxy-cis-hex-2,4-dienoate
2668. H2O + 3beta-Hydroxyandrost-5-en-17-one 3-sulfate <-> Sulfate + 3beta-Hydroxyandrost-5-en-17-one
2669. H+ + NADPH + O2 + L-Kynurenine <-> H2O + NADP+ + 3-Hydroxy-L-kynurenine
   kynurenine 3-monooxygenase (EC 1.14.13.9): Cytophaga hutchinsonii kmo (Q11PP7); Homo sapiens KMO (O15229); Pseudomonas fluorescens kmo (Q84HF5); Rattus norvegicus Kmo (O88867)
   inhibitors (-): (3-Nitrobenzoyl)alanine; 3-(5-Chloro-6-methyl-2-oxo-1,3-benzoxazol-3-yl)propanoic acid; 3-[5-Chloro-2-oxo-6-(pyridin-2-ylmethoxy)-1,3-benzoxazol-3-yl]propanoic acid; 3-[5-Chloro-2-oxo-6-[(1R)-1-pyridin-2-ylethoxy]-1,3-benzoxazol-3-yl]propanoic acid; 3-[5-Chloro-6-[(1R)-1-(6-methylpyridazin-3-yl)ethoxy]-1,2-benzoxazol-3-yl]propanoic acid; 3-[5-Chloro-6-[(1R)-1-pyridin-2-ylethoxy]-1,2-benzoxazol-3-yl]propanoic acid; 5-[(3-Nitrophenyl)methyl]-2H-tetrazole; 6-(3,4-Dichlorophenyl)pyrimidine-4-carboxylic acid; Pyridoxal; Pyridoxal phosphate
   cofactors: FAD
2670. H2O + L-Kynurenine <-> L-Alanine + Anthranilate
   kynureninase (EC 3.7.1.3): Aspergillus niger; Cupriavidus metallidurans; Homo sapiens KYNU (Q16719); Penicillium roqueforti; Pseudomonas fluorescens kynU (P83788); Rattus norvegicus Kynu (P70712); Rhizopus stolonifer
   inhibitors (-): beta-Benzoyl-L-alanine; o-Aminobenzaldehyde; o-Methoxybenzoyladenine; o-Methoxybenzoylalanine
   cofactors: Pyridoxal phosphate
2671. H2O + Formylanthranilate <-> Formate + Anthranilate
2672. ATP + D-Glycero-D-manno-heptose 1-phosphate <-> Diphosphate + ADP-D-glycero-D-manno-heptose
2673. 2 Phosphatidylglycerol <-> Glycerol + Cardiolipin
2674. NAD+ + (3S)-3-Hydroxyadipyl-CoA <-> NADH + H+ + 3-Oxoadipyl-CoA
2675. 2-Dehydro-3-deoxy-L-arabinonate <-> H2O + 2,5-Dioxopentanoate
2676. NAD+ + H2O + 1-Hydroxy-2-naphthaldehyde <-> NADH + H+ + 1-Hydroxy-2-naphthoate
2677. H2O + O2 + Histamine <-> NH3 + H2O2 + Imidazole-4-acetaldehyde
   diamine oxidase (EC 1.4.3.22): Lathyrus cicera
2678. H2O + 1-Phosphatidyl-1D-myo-inositol 3-phosphate <-> Phosphate + 1-Phosphatidyl-D-myo-inositol
   phosphatidylinositol-3-phosphatase (EC 3.1.3.64): Homo sapiens MTM1 (Q13496)
2679. ATP + 1-Phosphatidyl-1D-myo-inositol 3-phosphate <-> ADP + 1-Phosphatidyl-1D-myo-inositol 3,5-bisphosphate
2680. H2O + myo-Inositol 4-phosphate <-> Phosphate + myo-Inositol
   inositol-phosphate phosphatase (EC 3.1.3.25): Bos taurus IMPA1 (P20456); Rattus norvegicus
   activators (+): Mg2+
   inhibitors (-): Li+
   cofactors: Mg2+
2681. ATP + 1D-myo-Inositol 1,3,4-trisphosphate <-> ADP + 1D-myo-Inositol 1,3,4,6-tetrakisphosphate
   inositol-1,3,4-trisphosphate 5/6-kinase (EC 2.7.1.159): Homo sapiens ITPK1 (Q13572)
   inositol-trisphosphate 3-kinase (EC 2.7.1.127): Rattus norvegicus Itpka (P17105), Itpkb (P42335), Itpkc (Q80ZG2)
2682. ATP + 1D-myo-Inositol 1,3,4-trisphosphate <-> ADP + 1D-myo-Inositol 1,3,4,5-tetrakisphosphate
   inositol-1,3,4-trisphosphate 5/6-kinase (EC 2.7.1.159): Bos taurus ITPK1 (P0C0T1)
2683. H2O + 1D-myo-Inositol 1,3,4-trisphosphate <-> Phosphate + D-myo-Inositol 3,4-bisphosphate
   inositol-1,4-bisphosphate 1-phosphatase (EC 3.1.3.57): Bos taurus INPP1 (P21327)
   3'(2'),5'-bisphosphate nucleotidase (EC 3.1.3.7): Mus musculus Bpnt1 (Q9Z0S1)
   inhibitors (-): 1D-myo-Inositol 1,4-bisphosphate; Li+
   cofactors: Mg2+
2684. H2O2 + 2,5-Dihydroxybenzoate <-> H2O + O2 + Gentisate aldehyde
2685. 2,5-Dihydroxybenzoate <-> CO2 + Hydroquinone
2686. O2 + 2,5-Dihydroxybenzoate <-> 3-Maleylpyruvate
   gentisate 1,2-dioxygenase (EC 1.13.11.4): Pseudomonas alcaligenes xlnE (Q9S3U6); Pseudomonas putida C3VEG4; Ralstonia sp.
2687. NADP+ + Sphinganine <-> H+ + NADPH + 3-Dehydro-D-sphinganine
2688. H+ + NADPH + O2 + Sphinganine <-> H2O + NADP+ + Phytosphingosine
2689. ATP + Sphinganine <-> ADP + Sphinganine 1-phosphate
   sphinganine kinase (EC 2.7.1.91): Homo sapiens; Saccharomyces cerevisiae LCB5 (Q06147), LCB4 (Q12246)
   cofactors: Mg2+
2690. UDP-L-arabinose <-> UDP-D-xylose
   UDP-arabinose 4-epimerase (EC 5.1.3.5): Acer pseudoplatanus
2691. UDP-L-arabinose + alpha-L-Arabinan <-> UDP + alpha-L-Arabinan
2692. UDP-L-arabinose <-> UDPxylose
2693. D-Xylose + 1,4-beta-D-Xylan <-> H2O + 1,4-beta-D-Xylan
   endo-1,4-beta-xylanase (EC 3.2.1.8): Bacillus circulans xlnA (P09850); Bacillus subtilis xynA (P18429), xylB (Q45VU1), Q84F88; Bacillus thermodenitrificans; Cellvibrio japonicus xyn11A (Q59674); Geobacillus stearothermophilus P40943; Neurospora crassa; Scheffersomyces stipitis; Thermobifida fusca
   inhibitors (-): Co2+; Cu2+; Hg2+; Ni2+
2694. Tetracenomycin E <-> Tetracenomycin A2
2695. Coenzyme A + 3-Oxopimeloyl-CoA <-> Acetyl-CoA + Glutaryl-CoA
2696. 2-Dehydro-3-deoxy-D-galactonate 6-phosphate <-> D-Glyceraldehyde 3-phosphate + Pyruvate
2697. H2O + Maltose <-> 2 alpha-D-Glucose
   oligo-1,6-glucosidase (EC 3.2.1.10): Suncus murinus SI (O62653)
   sucrose alpha-glucosidase (EC 3.2.1.48): Suncus murinus SI (O62653)
   alpha-glucosidase (EC 3.2.1.20): Apis mellifera Q17058; Aspergillus nidulans agdB (Q9C1S7); Bacillus sp.; Erwinia rhapontici palH (Q9AI65); Mortierella alliacea agdA (Q876Z7); Oryctolagus cuniculus; Paecilomyces lilacinus; Pyrococcus furiosus; Rattus norvegicus Si (P23739), Gaa (Q6P7A9); Solanum tuberosum mal2 (Q9LEC9); Thermus thermophilus TT_C0107 (Q72LF2)
   alpha-D-xyloside xylohydrolase (EC 3.2.1.177): Sulfolobus solfataricus xylS (Q9P999)
   activators (+): Ca2+
   cofactors: 1,4-Dithiothreitol; Mn2+; NAD+
2698. Phosphate + Maltose <-> D-Glucose + beta-D-Glucose 1-phosphate
2699. Maltose <-> alpha,alpha-Trehalose
2700. H2O + 4-Chlorobenzoyl-CoA <-> Cl- + 4-Hydroxybenzoyl-CoA
   4-chlorobenzoyl-CoA dehalogenase (EC 3.8.1.7): Pseudomonas reinekei A5JTM5; Pseudomonas sp. A5JTM5
2701. 2-Deoxy-D-ribose 5-phosphate <-> D-Glyceraldehyde 3-phosphate + Acetaldehyde
   deoxyribose-phosphate aldolase (EC 4.1.2.4): Escherichia coli deoC (P0A6L0); Homo sapiens DERA (Q9Y315); Lactobacillus plantarum deoC (Q88Z64)
   activators (+): Citrate
2702. ADP + 2-Deoxy-D-ribose 5-phosphate <-> ATP + 2-Deoxy-D-ribose
   ribokinase (EC 2.7.1.15): Bos taurus
   cofactors: Mg2+
2703. NAD+ + H2O + 2-Hydroxy-5-carboxymethylmuconate semialdehyde <-> NADH + H+ + 5-Carboxymethyl-2-hydroxymuconate
   With NAD(+) or NADP(+) as acceptor (EC 1.2.1): Escherichia coli
2704. H2O + NADP+ + 2-Hydroxy-5-carboxymethylmuconate semialdehyde <-> H+ + NADPH + 5-Carboxymethyl-2-hydroxymuconate
2705. 2-Hydroxy-beta-keto-L-tyrosyl-[pcp] <-> 3-Amino-4,7-dihydroxycoumarin
2706. Stemmadenine <-> Tabersonine
2707. Stemmadenine <-> Catharanthine
2708. ATP + dUMP <-> ADP + dUDP
   UMP/CMP kinase (EC 2.7.4.14): Escherichia coli; Homo sapiens CMPK1 (P30085), CMPK2 (Q5EBM0)
   dTMP kinase (EC 2.7.4.9): Mycobacterium tuberculosis tmk (P9WKE1)
   activators (+): 1,4-Dithiothreitol
2709. H2O + dUMP <-> Phosphate + 2'-Deoxyuridine
   Phosphoric monoester hydrolases (EC 3.1.3): Homo sapiens NT5C (Q8TCD5), NT5M (Q9NPB1); Mus musculus Nt5c (Q9JM14)
   5'-nucleotidase (EC 3.1.3.5): Escherichia coli; Homo sapiens NT5C (Q8TCD5), NT5M (Q9NPB1); Mus musculus Nt5m (Q8VCE6), Nt5c (Q9JM14); Rattus norvegicus
   nucleotidase (EC 3.1.3.31): Rattus norvegicus
   acid phosphatase (EC 3.1.3.2): Escherichia coli
   activators (+): Mg2+
   inhibitors (-): (+/-)-1-trans-(2-Phosphonomethoxycyclopentyl)uracil; (S)-1-[2'-deoxy-3',5'-O-(1-phosphono)benzylidene-beta-D-threo-pentofyranosyl]thymine
2710. ATP + 2'-Deoxycytidine <-> ADP + dCMP
   deoxycytidine kinase (EC 2.7.1.74): Homo sapiens TK2 (O00142), DCK (P27707); Lactobacillus acidophilus Q7M0X4; Macaca fascicularis; Mus musculus Dck (P43346); Mycoplasma mycoides dGUOK (Q93IG4); Rattus norvegicus Dck (P48769)
   adenosine kinase (EC 2.7.1.20): Homo sapiens ADK (P55263)
   deoxynucleoside kinase (EC 2.7.1.145): Bombyx mori Q9BKL3; Drosophila melanogaster dnk (Q9XZT6); Xenopus laevis tk2.S (Q8UVZ9)
   deoxyadenosine kinase (EC 2.7.1.76): Staphylococcus aureus dak (Q0H0H0)
   thymidine kinase (EC 2.7.1.21): Homo sapiens TK2 (O00142); Human herpesvirus 1 TK (Q9QNF7); Mus musculus Tk2 (Q9R088)
   activators (+): Thymidine
   inhibitors (-): 1-(2-Deoxy-2-fluoro-beta-D-arabinofuranosyl)-5-iodouracil; 2',2'-Difluorodeoxycytidine; 2',2'-Difluorodeoxyguanosine; 2',3'-Dideoxythymidine; 2'-Deoxy-3'-thiacytidine; 2'-Deoxycytidine 5'-adenosine 5'''-P1,P4-tetraphosphate; 2'-Deoxyuridine; 2-Chloro-2'-deoxyadenosine; 3'-Azido-2',3'-dideoxythymidine; 5-Fluoro-2'-deoxyuridine; Cytarabine; Deoxyadenosine; Deoxyguanosine; E-5-(2-Bromovinyl)-1-beta-D-arabinofuranosyluracil; E-5-(2-Bromovinyl)-2'-deoxyuridine; Stavudine; Thymidine; UDP; Zalcitabine; dCTP; dTTP
   cofactors: Mg2+
2711. H2O + 2'-Deoxycytidine <-> NH3 + 2'-Deoxyuridine
   cytidine deaminase (EC 3.5.4.5): Homo sapiens CDA (P32320)
   inhibitors (-): 1-[3,4-dihydroxy-5-(hydroxymethyl)oxolan-2-yl]-4-hydroxy-1,3-diazinan-2-one; 5-Fluorozebularine; 6-[3,5(Cytidyl)acryloylamino] hexanoic acid; Uridine
2712. Uroporphyrinogen I <-> 4 CO2 + Coproporphyrinogen I
2713. Uroporphyrinogen III <-> 4 CO2 + Coproporphyrinogen III
2714. H+ + NADPH + O2 + Kaur-16-en-18-ol <-> 2 H2O + NADP+ + Kaur-16-en-18-al
   ent-kaurene monooxygenase (EC 1.14.14.86): Arabidopsis thaliana KO (Q93ZB2)
2715. 3 H+ + 3 NADPH + 3 O2 + Lanosterol <-> 4 H2O + 3 NADP+ + Formate + 4,4-Dimethyl-5alpha-cholesta-8,14,24-trien-3beta-ol
   sterol 14alpha-demethylase (EC 1.14.14.154): Candida albicans ERG11 (P10613); Rattus norvegicus Cyp51a1 (Q64654)
   inhibitors (-): Fluconazole; Itraconazole; Ketoconazole
2716. NAD+ + 3beta-Hydroxyandrost-5-en-17-one <-> NADH + H+ + Androst-4-ene-3,17-dione
2717. H2O + 3-Hydroxy-L-kynurenine <-> L-Alanine + 3-Hydroxyanthranilate
   kynureninase (EC 3.7.1.3): Aspergillus niger; Cupriavidus metallidurans; Homo sapiens KYNU (Q16719); Penicillium roqueforti; Pseudomonas fluorescens kynU (P83788); Rattus norvegicus Kynu (P70712); Rhizopus stolonifer
   inhibitors (-): o-Methoxybenzoylalanine
   cofactors: Pyridoxal phosphate